Kinetic measurements of one enzymatic reaction
unknown prokaryotic organism: kanamycin kinase (EC 2.7.1.95).
  - forward direction; recombinant; pH 7, 22 °C; concentration(unknown compound) 2e-08 M, kcat 6.16 ± 0.15 s^-1, concentration(ATP) 5e-06 to 0.00016 M, Km(ATP) 4.035e-05 ± 1.63e-06 M, concentration(Neamine) 1e-05 M
unknown prokaryotic organism: kanamycin kinase (EC 2.7.1.95). Source: Fluorinated aminoglycosides and their mechanistic implication for aminoglycoside 3`-phosphotransferases from Gram-negative bacteria (PMID 14992574).
  - forward direction; recombinant; pH 7, 22 °C; concentration(Neamine) 1e-05 M, kcat 4.46 ± 0.25 s^-1, concentration(unknown compound) 2e-08 M, Km(ATP) 3.466e-05 ± 4.32e-06 M, concentration(ATP) 5e-06 to 0.00016 M

Reaction: ATP + Neamine <-> ADP + Neamine 3'-phosphate (SABIO-RK)
MetaNetX Reaction: MNXR133299